EC 3.1.26.11: tRNase Z (BRENDA) (part 4 of 4)

Zhang, H.; Huang, J.; Liu, Q.; Nawaz, Z.; Lu, H.; Gong, J.; Zhu, Y.; Yan, W.; Shu, Q. Characterization of an RNase Z nonsense mutation identified exclusively in environment-conditioned genic male sterile rice (2014), Mol. Breed., 34, 481-489.
Organisms: Oryza sativa
Names used: RNase Z; RNZ

Zhou, H.; Zhou, M.; Yang, Y.; Li, J.; Zhu, L.; Jiang, D.; Dong, J.; Liu, Q.; Gu, L.; Zhou, L.; Feng, M.; Qin, P.; Hu, X.; Song, C.; Shi, J.; Song, X.; Ni, E.; Wu, X.; Deng, Q.; Liu, Z.; Chen, M.; Liu, Y.G.; Cao, X.; Zhuang, C. RNase ZS1 processes UbL40 mRNAs and controls thermosensitive genic male sterility in rice (2014), Nat. Commun., 5, 4884.
Organisms: Oryza sativa
Protein: ssp. indica, line AnS-1
Natural substrates and products: ubiquitin fusion ribosomal protein L40 mRNA + H2O -> ?
Substrates and products: pre-tRNA9-AspATC + H2O -> ?; pretRNA35-MetCAT + H2O -> ?; ubiquitin fusion ribosomal protein L401 mRNA + H2O -> ?; ubiquitin fusion ribosomal protein L402 mRNA + H2O -> ?; ubiquitin fusion ribosomal protein L403 mRNA + H2O -> ?
Function: physiological function (RNase ZS1 controls thermosensitive genic male sterility in rice)
Localisation: cytoplasm
Source tissue: anther; panicle; pistil; root; stamen; stem leaf
Thermal stability: 23-28 °C (the enzyme is temperature-insensitive at 23-28°C)
Cloning: expressed in Escherichia coli BL21(DE3) cells
Purification: Ni2+-NTA column chromatography
Names used: RNase ZS1; TMS5 protein

Wang, Z.; Zheng, J.; Zhang, X.; Peng, J.; Liu, J.; Huang, Y. Identification and sequence analysis of metazoan tRNA 3-end processing enzymes tRNase ZS (2012), PLoS ONE, 7, e44264.
Organisms: Amphimedon queenslandica, Bombyx mori, Branchiostoma floridae, Caenorhabditis elegans, Canis lupus familiaris, Capitella teleta, Ciona intestinalis, Danio rerio, Drosophila melanogaster, Homo sapiens, Hydra vulgaris, Lottia gigantea, Loxodonta africana, Monosiga brevicollis, Mus musculus, Nematostella vectensis, Salmo salar, Strongylocentrotus purpuratus, Tribolium castaneum, Trichoplax adhaerens, Xenopus tropicalis
Localisation: mitochondrion [Drosophila melanogaster, Mus musculus, Homo sapiens, Bombyx mori, Canis lupus familiaris, Caenorhabditis elegans, Salmo salar, Tribolium castaneum, Strongylocentrotus purpuratus, Ciona intestinalis, Branchiostoma floridae, Danio rerio, Monosiga brevicollis, Hydra vulgaris, Xenopus tropicalis, Lottia gigantea, Nematostella vectensis, Loxodonta africana, Capitella teleta, Amphimedon queenslandica, Trichoplax adhaerens]; nucleus [Drosophila melanogaster, Mus musculus, Homo sapiens, Bombyx mori, Canis lupus familiaris, Caenorhabditis elegans, Salmo salar, Tribolium castaneum, Strongylocentrotus purpuratus, Ciona intestinalis, Branchiostoma floridae, Danio rerio, Monosiga brevicollis, Hydra vulgaris, Xenopus tropicalis, Lottia gigantea, Nematostella vectensis, Loxodonta africana, Capitella teleta, Amphimedon queenslandica, Trichoplax adhaerens]
Names used: 3'-tRNase [Drosophila melanogaster, Mus musculus, Homo sapiens, Bombyx mori, Canis lupus familiaris, Caenorhabditis elegans, Salmo salar, Tribolium castaneum, Strongylocentrotus purpuratus, Ciona intestinalis, Branchiostoma floridae, Danio rerio, Monosiga brevicollis, Hydra vulgaris, Xenopus tropicalis, Lottia gigantea, Nematostella vectensis, Loxodonta africana, Capitella teleta, Amphimedon queenslandica, Trichoplax adhaerens]; tRNA 3'-processing enzyme tRNase Z [Drosophila melanogaster, Mus musculus, Homo sapiens, Bombyx mori, Canis lupus familiaris, Caenorhabditis elegans, Salmo salar, Tribolium castaneum, Strongylocentrotus purpuratus, Ciona intestinalis, Branchiostoma floridae, Danio rerio, Monosiga brevicollis, Hydra vulgaris, Xenopus tropicalis, Lottia gigantea, Nematostella vectensis, Loxodonta africana, Capitella teleta, Amphimedon queenslandica, Trichoplax adhaerens]; tRNase ZL (long form) [Drosophila melanogaster, Mus musculus, Homo sapiens, Bombyx mori, Canis lupus familiaris, Caenorhabditis elegans, Salmo salar, Tribolium castaneum, Strongylocentrotus purpuratus, Ciona intestinalis, Branchiostoma floridae, Danio rerio, Monosiga brevicollis, Hydra vulgaris, Xenopus tropicalis, Lottia gigantea, Nematostella vectensis, Loxodonta africana, Capitella teleta, Amphimedon queenslandica, Trichoplax adhaerens]; tRNase ZS (short form) [Drosophila melanogaster, Mus musculus, Homo sapiens, Bombyx mori, Canis lupus familiaris, Caenorhabditis elegans, Salmo salar, Tribolium castaneum, Strongylocentrotus purpuratus, Ciona intestinalis, Branchiostoma floridae, Danio rerio, Monosiga brevicollis, Hydra vulgaris, Xenopus tropicalis, Lottia gigantea, Nematostella vectensis, Loxodonta africana, Capitella teleta, Amphimedon queenslandica, Trichoplax adhaerens]; Trz [Drosophila melanogaster, Mus musculus, Homo sapiens, Bombyx mori, Canis lupus familiaris, Caenorhabditis elegans, Salmo salar, Tribolium castaneum, Strongylocentrotus purpuratus, Ciona intestinalis, Branchiostoma floridae, Danio rerio, Monosiga brevicollis, Hydra vulgaris, Xenopus tropicalis, Lottia gigantea, Nematostella vectensis, Loxodonta africana, Capitella teleta, Amphimedon queenslandica, Trichoplax adhaerens]

Wilson, C.; Ramai, D.; Serjanov, D.; Lama, N.; Levinger, L.; Chang, E.J. Tethered domains and flexible regions in tRNase Z(L), the long form of tRNase Z (2013), PLoS ONE, 8, e66942.
Organisms: Drosophila melanogaster, Homo sapiens
Subunits: monomer (1 * 81892-83708, long isoform, MALDI-TOF mass spectrometry) [Drosophila melanogaster]; monomer (1 * 81904-83671, long isoform, calculated from amino acid sequence) [Drosophila melanogaster]; monomer (1 * 84000, long isoform, SDS-PAGE) [Homo sapiens]; monomer (1 * 86997, long isoform, calculated from amino acid sequence) [Homo sapiens]; monomer (1 * 87004, long isoform, MALDI-TOF mass spectrometry) [Homo sapiens]
Molecular weight: 84000 Da (1 * 84000, long isoform, SDS-PAGE) [Homo sapiens]; 86997 Da (1 * 86997, long isoform, calculated from amino acid sequence) [Homo sapiens]; 87004 Da (1 * 87004, long isoform, MALDI-TOF mass spectrometry) [Homo sapiens]
pI: 6-6.3 (long isoform, calculated from amino acid sequence) [Drosophila melanogaster]; 6.6 (long isoform, calculated from amino acid sequence) [Homo sapiens]
Cloning: expressed in a baculovirus-infection system [Drosophila melanogaster, Homo sapiens]
Purification: nickel-chelate resin column chromatography and Superose 6 gel filtration [Drosophila melanogaster, Homo sapiens]
Names used: tRNase ZL (long form) [Drosophila melanogaster, Homo sapiens]

Levinger, L.; Serjanov, D. Pathogenesis-related mutations in the T-loops of human mitochondrial tRNAs affect 3' end processing and tRNA structure (2012), RNA Biol., 9, 283-291.
Organisms: Homo sapiens
Substrates and products: pre-tRNACys + H2O -> ?; pre-tRNAGlu + H2O -> ?; pre-tRNAGly + H2O -> ?; pre-tRNAHis + H2O -> ?; pre-tRNAIle + H2O -> ?; pre-tRNALeu(CUN) + H2O -> ?; pre-tRNALeu(UUR) + H2O -> ?; pre-tRNALys + H2O -> ?; pre-tRNASer(AGY) + H2O -> ?; pre-tRNAThr + H2O -> ?; pre-tRNATyr + H2O -> ?
KM: 0.000018 mM for pre-tRNAHis (25 mM K-MOPS, 2 mM MgCl2, at pH 6.8 and 37°C); 0.000024 mM for pre-tRNALeu(UUR) (25 mM K-MOPS, 3 mM CaCl2, at pH 6.8 and 37°C); 0.000029 mM for pre-tRNAGly (25 mM K-MOPS, 2 mM MgCl2, at pH 6.8 and 37°C); 0.000048 mM for pre-tRNAIle (25 mM K-MOPS, 2 mM MgCl2, at pH 6.8 and 37°C)
kcat: 0.018 s-1 for pre-tRNAIle (25 mM K-MOPS, 2 mM MgCl2, at pH 6.8 and 37°C); 0.035 s-1 for pre-tRNAGly (25 mM K-MOPS, 2 mM MgCl2, at pH 6.8 and 37°C); 0.237 s-1 for pre-tRNAHis (25 mM K-MOPS, 2 mM MgCl2, at pH 6.8 and 37°C); 0.25 s-1 for pre-tRNALeu(UUR) (25 mM K-MOPS, 3 mM CaCl2, at pH 6.8 and 37°C)
kcat/KM: 417 mM-1 s-1 for pre-tRNAIle (25 mM K-MOPS, 2 mM MgCl2, at pH 6.8 and 37°C); 1233 mM-1 s-1 for pre-tRNAGly (25 mM K-MOPS, 2 mM MgCl2, at pH 6.8 and 37°C); 12670 mM-1 s-1 for pre-tRNAHis (25 mM K-MOPS, 2 mM MgCl2, at pH 6.8 and 37°C); 15500 mM-1 s-1 for pre-tRNALeu(UUR) (25 mM K-MOPS, 3 mM CaCl2, at pH 6.8 and 37°C)
Localisation: mitochondrion
Cloning: expressed in a baculovirus-infection system
Names used: tRNase ZL (long isoform)

Skowronek, E.; Grzechnik, P.; Spaeth, B.; Marchfelder, A.; Kufel, J. tRNA 3' processing in yeast involves tRNase Z, Rex1, and Rrp6 (2014), RNA, 20, 115-130.
Organisms: Saccharomyces cerevisiae
Substrates and products: pre-tRNAarg + H2O -> ? (the enzyme catalyzes endonucleolytic tRNA 3' processing); pre-tRNAAsp + H2O -> ? (the enzyme catalyzes endonucleolytic tRNA 3' processing); pre-tRNAIle + H2O -> ? (the enzyme catalyzes endonucleolytic tRNA 3' processing); pre-tRNALeu + H2O -> ? (the enzyme catalyzes endonucleolytic tRNA 3' processing); pre-tRNALys + H2O -> ? (the enzyme catalyzes endonucleolytic tRNA 3' processing); pre-tRNAPhe + H2O -> ? (the enzyme catalyzes endonucleolytic tRNA 3' processing); pre-tRNASer + H2O -> ? (the enzyme catalyzes endonucleolytic tRNA 3' processing); pre-tRNATyr + H2O -> ? (the enzyme catalyzes endonucleolytic tRNA 3' processing)
Localisation: mitochondrion; nucleus
Names used: TRZ1

Minagawa, A.; Takaku, H.; Shibata, H.; Ishii, R.; Takagi, M.; Yokoyama, S.; Nashimoto, M. Substrate recognition ability differs among various prokaryotic tRNase Zs (2006), Biochem. Biophys. Res. Commun., 345, 385-393 .
Organisms: Bacillus subtilis, Bacillus subtilis 168, Pyrobaculum aerophilum, Pyrobaculum aerophilum DSM 7523, Thermoplasma acidophilum, Thermotoga maritima, Thermotoga maritima DSM 3109, Thermus thermophilus, Thermus thermophilus DSM 579
Protein: rnz (P54548) [Bacillus subtilis, Bacillus subtilis 168]; rnz (Q8ZTJ7) [Pyrobaculum aerophilum, Pyrobaculum aerophilum DSM 7523]; rnz (Q9HJ19) [Thermoplasma acidophilum]; TM_0207 (Q9WY50) [Thermotoga maritima, Thermotoga maritima DSM 3109]; TTHB088 (Q53W74) [Thermus thermophilus, Thermus thermophilus DSM 579]
Substrates and products: Bacillus subtilis pre-tRNATrp + H2O -> ? (cleaved well after C75 relatively) [Thermus thermophilus, Thermus thermophilus DSM 579]; Bacillus subtilis tRNACys + H2O -> ? (efficient cleavage) [Bacillus subtilis, Bacillus subtilis 168]; Escherichia coli pre-tRNAPhe + H2O -> ? (cleavage is barely detected) [Thermus thermophilus, Thermus thermophilus DSM 579]; human pre-tRNAArg + H2O -> ? (efficient cleavage) [Bacillus subtilis, Thermoplasma acidophilum, Bacillus subtilis 168]; Thermoplasma acidophilum pre-tRNAPhe + H2O -> ? (weak cleavage) [Thermoplasma acidophilum]; Thermotoga maritima pre-tRNAArg(CCA) + H2O -> ? (cleavage is barely detected) [Thermus thermophilus, Thermus thermophilus DSM 579]; Thermotoga maritima pre-tRNAArg(CCA) + H2O -> ? (cleaved very inefficiently. The cleavage site of pre-tRNAArg(CCA) is identified after C75) [Thermotoga maritima, Thermotoga maritima DSM 3109]; Thermotoga maritima pre-tRNAArg(CCA) + H2O -> ? (weak cleavage) [Pyrobaculum aerophilum, Pyrobaculum aerophilum DSM 7523]; Thermotoga maritima pre-tRNAArg(GUG) + H2O -> ? (efficient cleavage) [Bacillus subtilis, Bacillus subtilis 168]; Thermotoga maritima pre-tRNAArg(GUG) + H2O -> ? (cleaved very inefficiently) [Thermotoga maritima, Thermotoga maritima DSM 3109]; Thermotoga maritima pre-tRNAArg(GUG) + H2O -> ? (weak cleavage) [Thermoplasma acidophilum]; Thermotoga maritima pre-tRNAMet(CCA) + H2O -> ? (cleaved albeit very inefficiently. Pre-tRNAMet(CCA) and pre-tRNAMet(UAG) are cleaved after C75 and after the discriminator, respectively) [Thermotoga maritima, Thermotoga maritima DSM 3109]; Thermotoga maritima pre-tRNAMet(UAG) + H2O -> ? (cleaved albeit very inefficiently. Pre-tRNAMet(CCA) and pre-tRNAMet(UAG) were cleaved after C75 and after the discriminator, respectively) [Thermotoga maritima, Thermotoga maritima DSM 3109]
Metals and ions: Mg2+ (Bacillus subtilis pre-tRNACys is cleaved in the presence of Mn2+ but not in the presence of Mg2+) [Bacillus subtilis]; Mn2+ (Bacillus subtilis pre-tRNACys is cleaved in the presence of Mn2+ but not in the presence of Mg2+) [Bacillus subtilis]
Subunits: dimer (gel filtration analysis shows that, only 20% of tRNase Z2 molecules form dimers, while tRNase Z molecules exist as dimers. This inefficient tRNase Z2 dimer formation may be attributed to the lack of alpha1, alpha2, and alpha3 that are important for dimerization of tRNase Z) [Thermotoga maritima]
Cloning: expression in Escherichia coli [Thermus thermophilus]; expression of the histidine-tagged enzyme in Escherichia coli [Thermotoga maritima]
Names used: ribonuclease Z [Thermoplasma acidophilum, Pyrobaculum aerophilum]; TM0207 [Thermotoga maritima]; tRNase Z2 [Thermotoga maritima]; YP_145327 [Thermus thermophilus]

Ma, M.; Li de la Sierra-Gallay, I.; Lazar, N.; Pellegrini, O.; Lepault, J.; Condon, C.; Durand, D.; van Tilbeurgh, H. Trz1, the long form RNase Z from yeast, forms a stable heterohexamer with endonuclease Nuc1 and mutarotase (2017), Biochem. J., 474, 3599-3613 .
Organisms: Saccharomyces cerevisiae
Protein: TRZ1 (P36159)
Subunits: Trz1, Nuc1 and mutarotase form a very stable heterohexamer, composed of two copies of each of the three subunits. A Nuc1 homodimer is at the center of the complex, creating a two-fold symmetry and interacting with both Trz1 and mutarotase. Enzymatic characterization of the ternary complex revealed that the activities of Trz1 and mutarotase are not affected by complex formation, but that the Nuc1 activity is completely inhibited by mutarotase and partially by Trz1. This suggests that mutarotase and Trz1 might be regulators of the Nuc1 apoptotic nuclease activity
Cloning: expression in Escherichia coli BL21 Gold (DE3)
Names used: TRZ1

Siira, S.J.; Rossetti, G.; Richman, T.R.; Perks, K.; Ermer, J.A.; Kuznetsova, I.; Hughes, L.; Shearwood, A.J.; Viola, H.M.; Hool, L.C.; Rackham, O.; Filipovska, A. Concerted regulation of mitochondrial and nuclear non-coding RNAs by a dual-targeted RNase Z (2018), EMBO Rep., 19, e46198 .
Organisms: Mus musculus
Protein: Elac2 (Q80Y81)
Function: malfunction (the specific deletion of ELAC2 in the hearts of mice causes a profound cardiomyopathy and premature death by 4 weeks of age); metabolism (the enzyme has a major role in the processing of nuclear tRNAs in vivo)
Localisation: mitochondrion (dual localization of ELAC2 in the nucleus and mitochondrion); nucleus (dual localization of ELAC2 in the nucleus and mitochondrion)
Names used: ELAC2

Shang, J.; Wu, L.; Yang, Y.; Li, Y.; Liu, Z.; Huang, Y. Overexpression of Schizosaccharomyces pombe tRNA 3-end processing enzyme Trz2 leads to an increased cellular iron level and apoptotic cell death (2019), Fungal Genet. Biol., 122, 11-20 .
Organisms: Schizosaccharomyces pombe, Schizosaccharomyces pombe ATCC 24843
Protein: trz2 (P87168) [Schizosaccharomyces pombe, Schizosaccharomyces pombe ATCC 24843]
Function: metabolism (trz2 overexpression is toxic to cells. It leads to apoptotic cell death. Overexpression of trz2 also caused a loss of mitochondrial membrane potential and an increased reactive oxygen species formation. Overexpressing trz2 increases the level of intracellular iron by about 2fold. trz2 overexpression may cause mitochondrial dysfunction, which is likely to lead to perturbation of iron homeostasis, ROS accumulation and induction of apoptotic cell death in Schizosaccharomyces pombe) [Schizosaccharomyces pombe]; physiological function (the enzyme is involved in nuclear and mitochondrial tRNA 3'-end processing) [Schizosaccharomyces pombe]
Names used: TRZ2 [Schizosaccharomyces pombe]

Liu, J.; Huang, L.; Wang, Y.; Huang, Y. Characterization of cis-elements in the promoter of trz2 encoding Schizosaccharomyces pombe mitochondrial tRNA 3'-end processing enzyme (2017), Microbiology, 163, 75-85 .
Organisms: Schizosaccharomyces pombe, Schizosaccharomyces pombe ATCC 24843
Protein: trz2 (P87168), trz1 (Q10155) [Schizosaccharomyces pombe, Schizosaccharomyces pombe ATCC 24843]
Function: physiological function (trz1 is responsible for the 3'-end processing of tRNA precursors, which is one of the essential steps in tRNA maturation. Trz1 is involved in nuclear tRNA 3'-end processing) [Schizosaccharomyces pombe]; physiological function (trz2 is responsible for the 3'-end processing of tRNA precursors, which is one of the essential steps in tRNA maturation. Trz2 is involved in nuclear tRNA 3'-end processing) [Schizosaccharomyces pombe]
Expression: up-regulated (trz2 is expressed at a very low level. The TATA-like element is essential for trz2 expression. The low-level trz2 expression may arise from a low level of transcription caused by lack of a strong TATA box and the negative regulatory element (NRE)) [Schizosaccharomyces pombe]
Localisation: mitochondrion [Schizosaccharomyces pombe]; nucleus [Schizosaccharomyces pombe]
Names used: tRNase Z [Schizosaccharomyces pombe]; TRZ1 [Schizosaccharomyces pombe]; TRZ2 [Schizosaccharomyces pombe]

Ma, M.; Li de la Sierra-Gallay, I.; Lazar, N.; Pellegrini, O.; Durand, D.; Marchfelder, A.; Condon, C.; van Tilbeurgh, H. The crystal structure of Trz1, the long form RNase Z from yeast (2017), Nucleic Acids Res., 45, 6209-6216 .
Organisms: Saccharomyces cerevisiae
Protein: TRZ1 (P36159)
Function: evolution (Trz1 is organized into two beta-lactamase domains connected by a long linker. The N-terminal domain has lost its catalytic residues, but retains the long flexible arm that is important for tRNA binding, while it is the other way around in the C-terminal domain. Trz1 likely evolved from a duplication and fusion of the gene encoding the monomeric short form RNase Z)
Crystal structure: sitting drop vapor diffusion method at 18°C, 3.1 A crystal structure
Names used: TRZ1

Ninomiya, S.; Kawano, M.; Abe, T.; Ishikawa, T.; Takahashi, M.; Tamura, M.; Takahashi, Y.; Nashimoto, M. Potential small guide RNAs for tRNase ZL from human plasma, peripheral blood mononuclear cells, and cultured cell lines (2015), PLoS ONE, 10, e0118631 .
Organisms: Homo sapiens
Natural substrates and products: degraded RNA such as a 5'-half-tRNA and an rRNA fragment function as small guide RNA (sgRNA) guide the enzyme to target RNA
Function: physiological function (degraded RNA such as a 5'-half-tRNA and an rRNA fragment function as small guide RNA (sgRNA) guide the enzyme to target RNA)
Source tissue: peripheral blood mononuclear cell; plasma cell
Names used: tRNase ZL

Saoura, M.; Pinnock, K.; Pujantell-Graell, M.; Levinger, L. Substitutions in conserved regions preceding and within the linker affect activity and flexibility of tRNase ZL, the long form of tRNase Z (2017), PLoS ONE, 12, e0186277 .
Organisms: Drosophila melanogaster
Protein: RNaseZ (Q8MKW7)
Function: physiological function endonucleolytically removes 3' trailers from precursor tRNAs, preparing them for CCA addition and aminoacylation
Subunits: the short form of tRNase Z, tRNase ZS, functions as a homodimer and is found in all prokaryotes and some eukaryotes. The long form, tRNase ZL, related to tRNase ZS through tandem duplication and found only in eukaryotes, possesses about 2000fold greater catalytic efficiency than tRNase ZS. tRNase ZL consists of related but diverged amino and carboxy domains connected by a flexible linker (also referred to as a flexible tether) and functions as a monomer. Biochemical exploration regions of Drosophila melanogaster tRNase Z through Ala scanning mutagenesis followed by processing kinetics is aided by analysis of flexibility using limited proteolysis and two-dimensional protein electrophoresis. This approach, informed by interpretation of a recent crystal structure of the Saccharomaces cerevisiae homolog, uncovers a hydrophobic subdomain formed across the amino domain-linker boundary, leading to the suggestion that peripheral substitutions affect the skeleton of twisted beta sheets in the amino domain on both sides of the flexible arm Drosophila melanogaster
Cloning: expression in a baculovirus/insect Sf9 cell system

Wang, X.; Gu, X.; Li, J.; Yue, L.; Li, D.; Dong, X. Characterization of the methanomicrobial archaeal RNase Zs for processing the CCA-containing tRNA precursors (2020), Front. Microbiol., 11, 1851.
Organisms: Bacillus subtilis, Bacillus subtilis 168, Methanococcus maripaludis, Methanolobus psychrophilus, Methanolobus psychrophilus R15
Protein: rnz (P54548) [Bacillus subtilis, Bacillus subtilis 168]; rnz (Q6LYT2) [Methanococcus maripaludis]; A0A6I8WFN3 [Methanolobus psychrophilus, Methanolobus psychrophilus R15]
Substrates and products: enzyme requires 5'-matured pre-tRNA for 3'-end processing [Methanolobus psychrophilus, Methanococcus maripaludis, Bacillus subtilis, Bacillus subtilis 168, Methanolobus psychrophilus R15]; pre-tRNA(Arg1) + H2O -> ? [Methanolobus psychrophilus, Methanococcus maripaludis, Bacillus subtilis, Bacillus subtilis 168, Methanolobus psychrophilus R15]; pre-tRNA(Arg2) + H2O -> ? [Methanolobus psychrophilus, Methanococcus maripaludis, Bacillus subtilis, Bacillus subtilis 168, Methanolobus psychrophilus R15]
Metals and ions: Co2+ (Co2+ supplementation enhances the 3'-end processing efficiency by about 34fold) [Bacillus subtilis]; Co2+ (Co2+ supplementation enhances the 3'-end processing efficiency by almost 3000fold) [Methanococcus maripaludis]; Co2+ (Co2+ supplementation enhances the 3'-end processing efficiency by 1400fold) [Methanolobus psychrophilus]; Mg2+ (Mg2+ can partly substitute for Co2+) [Bacillus subtilis, Methanococcus maripaludis, Methanolobus psychrophilus]; not enhancing: Zn2+, Cu2+ [Bacillus subtilis, Methanococcus maripaludis, Methanolobus psychrophilus]
KM: 0.00025 mM for pre-tRNA(Arg2) (presence of Co2+, pH 7.5, 37°C) [Methanococcus maripaludis]; 0.00026 mM for pre-tRNA(Arg1) (presence of Co2+, pH 7.5, 37°C) [Methanolobus psychrophilus]; 0.00036 mM for pre-tRNA(Arg1) (presence of Co2+, pH 7.5, 37°C) [Methanococcus maripaludis]; 0.00043 mM for pre-tRNA(Arg2) (presence of Co2+, pH 7.5, 37°C) [Methanolobus psychrophilus]; 0.00056 mM for pre-tRNA(Arg2) (presence of Co2+, pH 7.5, 37°C) [Bacillus subtilis]; 0.0006 mM for pre-tRNA(Arg1) (pH 7.5, 37°C) [Methanolobus psychrophilus]; 0.00081 mM for pre-tRNA(Arg1) (pH 7.5, 37°C) [Methanococcus maripaludis]; 0.00087 mM for pre-tRNA(Arg1) (pH 7.5, 37°C) [Bacillus subtilis]; 0.00089 mM for pre-tRNA(Arg1) (presence of Co2+, pH 7.5, 37°C) [Bacillus subtilis]
kcat: 0.0001 s-1 for pre-tRNA(Arg1) (pH 7.5, 37°C) [Methanococcus maripaludis]; 0.0002 s-1 for pre-tRNA(Arg1) (pH 7.5, 37°C) [Methanolobus psychrophilus]; 0.014 s-1 for pre-tRNA(Arg1) (pH 7.5, 37°C) [Bacillus subtilis]; 0.023 s-1 for pre-tRNA(Arg2) (presence of Co2+, pH 7.5, 37°C) [Bacillus subtilis]; 0.105 s-1 for pre-tRNA(Arg1) (presence of Co2+, pH 7.5, 37°C) [Methanococcus maripaludis]; 0.145 s-1 for pre-tRNA(Arg1) (presence of Co2+, pH 7.5, 37°C) [Methanolobus psychrophilus]; 0.2 s-1 for pre-tRNA(Arg2) (presence of Co2+, pH 7.5, 37°C) [Methanolobus psychrophilus]; 0.225 s-1 for pre-tRNA(Arg2) (presence of Co2+, pH 7.5, 37°C) [Methanococcus maripaludis]; 0.48 s-1 for pre-tRNA(Arg1) (presence of Co2+, pH 7.5, 37°C) [Bacillus subtilis]
Names used: bsu23840 [Bacillus subtilis]; MMP0906 [Methanococcus maripaludis]; ribonuclease J [Methanolobus psychrophilus]; RNase Z [Methanococcus maripaludis, Bacillus subtilis]; RNJ [Methanolobus psychrophilus]
kcat/KM Value [1/(mM*s)]: 0.093 (pH 7.5, 37°C) [Methanococcus maripaludis]; 0.4 (pH 7.5, 37°C) [Methanolobus psychrophilus]; 15.95 (pH 7.5, 37°C) [Bacillus subtilis]; 41.67 (presence of Co2+, pH 7.5, 37°C) [Bacillus subtilis]; 46.52 (presence of Co2+, pH 7.5, 37°C) [Methanolobus psychrophilus]; 291.7 (presence of Co2+, pH 7.5, 37°C) [Methanococcus maripaludis]; 539.3 (presence of Co2+, pH 7.5, 37°C) [Bacillus subtilis]; 557.67 (presence of Co2+, pH 7.5, 37°C) [Methanolobus psychrophilus]; 900 (presence of Co2+, pH 7.5, 37°C) [Methanococcus maripaludis]

Chen, H.; Previero, A.; Deutscher, M.P. A novel mechanism of ribonuclease regulation GcvB and Hfq stabilize the mRNA that encodes RNase BN/Z during exponential phase (2019), J. Biol. Chem., 294, 19997-20008.
Organisms: Escherichia coli
Protein: rbn (P0A8V0)
Function: metabolism (RNase BN concentration decreases in stationary phase cells because its mRNA becomes unstable, due primarily to its degradation by RNase E. In exponential-phase cells RNase BN mRNA is stabilized due to binding by the sRNA, GcvB, and the protein, Hfq, which reduce cleavage by RNase E)

Dong, Y.; Tong, H.; Hu, Q.; Dong, X. RNase Z oxidative degradation impedes trna maturation and is involved in streptococcal translation regulation in response to oxidative stress (2021), Microbiol. Spectr., 9, e0116721.
Organisms: Streptococcus cristatus
Protein: A0A512A9M7
Inhibitors (-): H2O2 (oxidation induces Cys38-Cys149 disulfide linkages in recombinant RNaseZ protein, which results in the degradation of RNase Z, and hinders tRNA maturation)
Function: physiological function (in Streptococcus cristatus, tRNAs can be processed exclusively by RNaseZ for 3' end maturation. Overexpression of RNaseZ elevates tRNA precursor processing and protein synthesis and partly rescues H2O2-suppressed cell growth. RNaseZ oxidative degradation-mediated translation repression elevates cell survival under high H2O2 stress)
Variants: C149S (mutation abolishes the disulfide linkage to Cys38 induced by H2O2); C38A (mutation abolishes the disulfide linkage to Cys149 induced by H2O2)

Peng, G.; He, Y.; Wang, M.; Ashraf, M.F.; Liu, Z.; Zhuang, C.; Zhou, H. The structural characteristics and the substrate recognition properties of RNase ZS1 (2021), Plant Physiol. Biochem., 158, 83-90.
Organisms: Oryza sativa Indica Group
Protein: NAC23 (B8AE67)
Substrates and products: pre-tRNA(Asp)AUC9 + H2O -> ? (substrate has imperfect cloverleaf-like structure); pre-tRNA(Met)CAU35 + H2O -> ? (substrate has cloverleaf-like structure); UbL401 mRNA + H2O -> ? (i.e. ubiquitin-60S ribosomal protein L40 family mRNA, with cloverleaf-like structure); UbL404 mRNA + H2O -> ? (i.e. ubiquitin-60S ribosomal protein L40 family mRNA, substrate has imperfect cloverleaf-like structure)
Inhibitors (-): RNase ZS1 activity is not inhibited by the 5' leader sequence and 3' CCA motif of pre-tRNA
Function: metabolism (RNase ZS1 activity depends on the cloverleaf-like structure of pre-tRNAs and of of UbL40 mRNAs); physiological function (TMS5 processes ubiquitin-60S ribosomal protein L40 family mRNAs to regulate thermo-sensitive genic male sterility in rice)
Variants: D211A (mutation introduces two alpha-helix variations. Plants carrying the mutation show pollen abortion); F212A (mutation introduces two alpha-helix variations. Plants carrying the mutation show pollen abortion); H155A (mutation of conserved amino acid of the active center, causes a rotated helix angle change. Plants carrying the mutation show semi-sterile pollen); H270A (mutation of conserved amino acid of the active center, causes two alpha-helix changes. Plants carrying the mutation show pollen abortion); H78A (mutation of conserved amino acid of the active center, causes a rotated helix angle change. Plants carrying the mutation plants show pollen abortion); R120A (mutation results in little change of structure. Plants carrying the mutation show fertile pollen)
Subunits: dimer (crosslinking experiments)
Names used: NAC domain-containing protein 23; RNase ZS1; TMS5

Kato, Y.; Takahashi, M.; Seki, M.; Nashimoto, M.; Shimizu-Ibuka, A. RNA-hydrolyzing activity of metallo-beta-lactamase IMP-1 (2020), PLoS ONE, 15, e0241557.
Organisms: Serratia marcescens
Protein: P52699 (cf. EC 3.5.2.6)
Substrates and products: IMP-1 cleaves RNA substrates after U or C nucleotides and preferentially between U/C and A nucleotides. In addition, IMP-1 hydrolyzes both human 18S and 28S rRNAs into smaller RNAs. No substrate: 24-mer DNA 5'-GAGTGACTACCTCCAAGGCCCTTT-3'; pre-tRNA(Arg) + H2O -> ?
Metals and ions: IMP-1 hydrolyzes RNA substrate even in the absence of Mg2+, Mg2+ is inhibitory at 50 mM
Inhibitors (-): Mg2+ (no effect between 1 and 20 mM, inhibitory at 50 mM); Zn2+ (complete inhibition of RNase activtiy at 0.05 mM, while the beta-lactamase activity of IMP-1 is not largely affected)
Thermal stability: 60 °C (stable up to); 80 °C (30 min, complete loss of activtiy)
Names used: IMP-1

Migunova, E.; Rajamani, S.; Bonanni, S.; Wang, F.; Zhou, C.; Dubrovsky, E.B. Cardiac RNase Z edited via CRISPR-Cas9 drives heart hypertrophy in Drosophila (2023), PLoS ONE, 18, e0286214.
Organisms: Drosophila melanogaster
Protein: RNaseZ (Q8MKW7)
Function: physiological function (in Drosophila melanogaster models that carry cardiomyopathy-linked alleles of RNase Z only in the cardiomyocytes, this modification is sufficient for flies to develop heart hypertrophy and systolic dysfunction. Loss of cardiac RNase Z causes larval lethality and cardiomyopathy, and missense alleles of RNase Z cause cardiomyopathy in a cell autonomous manner)
Localisation: mitochondrion
Application: medicine (in Drosophila melanogaster models that carry cardiomyopathy-linked alleles of RNase Z only in the cardiomyocytes, this modification is sufficient for flies to develop heart hypertrophy and systolic dysfunction)